Organism: Chloroherpeton thalassium (strain ATCC 35110 / GB-78)

Member: S-adenosylmethionine:tRNA ribosyltransferase-isomerase, gene queA (Ctha_2475), UniProt B3QXK9, EC 2.4.99.17
  7-aminomethyl-7-carbaguanosine(34) in tRNA + S-adenosyl-L-methionine = epoxyqueuosine(34) in tRNA + adenine + L-methionine + 2 H(+) [RHEA:32155]
  Location: Cytoplasm
  Evidence for the pathway: by sequence model
Member: NADPH-dependent 7-cyano-7-deazaguanine reductase, gene queF (Ctha_2633), UniProt B3QYB6, EC 1.7.1.13
  7-aminomethyl-7-carbaguanine + 2 NADP(+) = 7-cyano-7-carbaguanine + 2 NADPH + 3 H(+) [RHEA:13409]
  Location: Cytoplasm
  Function: Catalyzes the NADPH-dependent reduction of 7-cyano-7-deazaguanine (preQ0) to 7-aminomethyl-7-deazaguanine (preQ1).
  Evidence for the pathway: by sequence model

Pathway: tRNA-queuosine biosynthesis (trna modification) in Chloroherpeton thalassium (strain ATCC 35110 / GB-78).
